Comt mouse PMID:27388330
GO-CAM causal activity model. Organism: Mus musculus.

Activities:
1. activity of Comt [mutant phenotype: PMID 27388330]
   is causally upstream of or within dopamine metabolic process [mutant phenotype: PMID 27388330]
2. activity of Comt [mutant phenotype: PMID 27388330]
   is causally upstream of or within visual learning [mutant phenotype: PMID 27388330]
3. activity of Comt [mutant phenotype: PMID 27388330]
   is causally upstream of or within cognition [mutant phenotype: PMID 27388330]
4. activity of Comt [mutant phenotype: PMID 27388330]
   is causally upstream of or within response to xenobiotic stimulus [mutant phenotype: PMID 27388330]
5. catechol O-methyltransferase activity, enabled by Comt [direct assay: PMID 27388330]

Gene products: Comt